Biosynthetic pathway of shinorine in cyanobacteria depicting the two alternative routes to the iminomycosporines from mycosporine-glycine, with gene assignments for N
An ATP-Grasp Ligase Involved in the Last Biosynthetic Step of the Iminomycosporine Shinorine in Nostoc punctiforme ATCC 29133 . Qunjie Gao, et al. J Bacteriol. 2011 Nov;193(21):5923-5928. PMC3194895, F4

Biosynthetic pathway of shinorine in cyanobacteria depicting the two alternative routes to the iminomycosporines from mycosporine-glycine, with gene assignments for N. punctiforme and from A. variabilis gene products (in bold type next to reaction arrows) catalyzing the reactions, and working models for activation/reaction mechanisms of shinorine synthesis. The main mycosporine products are framed in gray. Dotted lines indicate proposed steps in the reaction mechanism. The “S” attached to Ava3885 denotes a cysteamine thiol group in the enzyme's cofactor.
